An enzyme

Name of this enzyme: Transferred to 7.3.2.3
EC 3.6.3.25
Class: Hydrolases > Acting on acid anhydrides > Acting on acid anhydrides to catalyse transmembrane movement of substances

## Comment
  Transferred entry: sulfate-transporting ATPase. Now EC 7.3.2.3, sulfate-transporting ATPase

## History
  EC 3.6.3.25 created 2000, deleted 2018
